SynGO synapse annotation of Dnajc5
Organism: Rattus norvegicus
Type: Gene Ontology causal activity model
Rationale: Subcellular fractionation: CSP was mainly found in the synaptic vesicle fraction (LP2). It was not detectable in cytosolic fractions (S3, LS2), implying that the entire pool of CSP is subject to palmitoylation and membrane bound. Polyclonal rabbit antibody directed against rat CSP was generated with GST fusion proteins containing full-length CSPa construct. Specificity of the antibody was demonstrated comparing control and CSPa KO mouse brains by Western Blot (Fig.4D). 23/5/2017 Pim Uniprot states that CSpa is palmitoylated. This and the experimental evidence support the "anchored component... " term. Experimental description: Equal amounts of subcellular fractions from rat brain (20 μg/lane) were analyzed with specific antibodies...

Annotated activities:
1. activity of Dnajc5 [PMID 11580898]
   occurs in: synaptic vesicle membrane (part of brain) [PMID 11580898]

Gene products: Dnajc5